Reaction: Phosphatidylcholine(18:1(9Z)/16:0) + H2O = 1-(9Z)-octadecenoyl,2-hexadecanoyl-sn-glycerol 3-phosphate + choline
Not balanced or not checked.
Compounds:
- Phosphatidylcholine(18:1(9Z)/16:0) (MNXM1093763; biggM:pc1819Z160)
- H2O (WATER; mnx:WATER), H2O, charge 0, SMILES [H]O[H]
- 1-(9Z)-octadecenoyl,2-hexadecanoyl-sn-glycerol 3-phosphate (MNXM145698; biggM:pa1819Z160)
- choline (MNXM90; chebi:15354), C5H14NO, charge 1, SMILES C[N+](C)(C)CCO

The same reaction in each source database:
- BiGG: Choline C5H14NO + H+ + 1-(9Z)-octadecenoyl,2-hexadecanoyl-sn-glycerol 3-phosphate = H2O H2O + Phosphatidylcholine(18:1(9Z)/16:0)

Names: Phospholipase D (18:1(9Z)/16:0) (phosphatidylcholine)

Source identifiers: BiGG PLDPC_OLE_PALM_c
MetaNetX MNXR162156
